Neurotropic RNA Virus Modulation of Immune Responses within the Central Nervous System
Neurotropic RNA Virus Modulation of Immune Responses within the Central Nervous System. Christine Vazquez, et al. Int J Mol Sci. 2022 Apr;23(7):4018. PMC8999457, F2

Neurotropic RNA virus evasion of IFN-β induction and responses in the CNS. Several RNA viruses can bypass the blood–brain barrier (BBB) through the circulatory system and enter the cells of the central nervous system (CNS). We also note that viral entry into the CNS may occur through other routes in addition to the circulatory vessels depicted within microglia; these viruses can block (red inhibitory arrows) components of the RIG-I signaling pathway, blocking IFN-β induction and subsequent JAK-STAT interferon signaling. Black arrows indicate subsequent steps within the signaling pathway or translocation from the cytoplasm to the nucleus. Created with BioRender.com.

Candidate Homo sapiens genes, from OCR of the figure and alias matching: RNF125, MAVS, TBK1, IRF3, IRF7, IRF1, TLR3, IRF9
Candidate Mus musculus genes, from OCR of the figure and alias matching: Rnf125, Mavs, Tbk1, Irf3, Irf7, Irf1, Tlr3, Irf9, Stat1, Stat2
